Sirpb1a (MGI:MGI:2444824)
GO-CAM causal activity model. Organism: Mus musculus.

Annotated activities:
- Sirpb1a acts causally upstream of or within positive regulation of phagocytosis [PMID 15123631]
- Sirpb1a acts causally upstream of or within intracellular signal transduction (occurs in macrophage) [PMID 15123631]
- Sirpb1a has no recorded molecular function [GO_REF:0000015]
Other statements:
- Sirpb1a (located in plasma membrane) [PMID 15123631]